Reaction: Thyroglobulin triiodothyronine + Thyroglobulin dehydroalanine + 2 H2O = Thyroglobulin 3,5-diiodotyrosine + Thyroglobulin 3-Iodotyrosine + H2O2
Mass and charge balanced.
Compounds:
- Thyroglobulin triiodothyronine (MNXM13042; chebi:80690), C16H11I3N2O4*2, charge 0, SMILES [*]NC(=O)[C@H](CC1=CC(I)=C(OC2=CC=C(O)C(I)=C2)C(I)=C1)NC([*])=O
- Thyroglobulin dehydroalanine (MNXM727953; keggC:C16734), C4H4N2O2*2, charge 0, SMILES [*]NC(=O)C(=C)NC([*])=O
- H2O (WATER; mnx:WATER), H2O, charge 0, SMILES [H]O[H]
- Thyroglobulin 3,5-diiodotyrosine (MNXM5952; chebi:80691), C10H8I2N2O3*2, charge 0, SMILES [*]NC(=O)[C@H](CC1=CC(I)=C(O)C(I)=C1)NC([*])=O
- Thyroglobulin 3-Iodotyrosine (MNXM5953; chebi:80692), C10H9IN2O3*2, charge 0, SMILES [*]NC(=O)[C@H](CC1=CC=C(O)C(I)=C1)NC([*])=O
- H2O2 (MNXM732620; chebi:16240), H2O2, charge 0, SMILES [H]OO[H]

The same reaction in each source database:
- KEGG: [Thyroglobulin]-3,5-diiodo-L-tyrosine + [Thyroglobulin]-3-iodo-L-tyrosine + Hydrogen peroxide <=> Thyroglobulin triiodothyronine + Thyroglobulin dehydroalanine + 2 H2O

Names: iodide peroxidase
EC numbers: 1.11.1.8 (iodide peroxidase)
Source identifiers: KEGG R08522
MetaNetX MNXR112064
